UMP biosynthesis via de novo pathway in Desulfatibacillum aliphaticivorans

Class: Pyrimidine metabolism

Sub-pathway: UMP from orotate
Step 1 of 2: Orotate phosphoribosyltransferase, gene pyrE (Dalk_4637), UniProt B8FNN4, EC 2.4.2.10
  orotidine 5'-phosphate + diphosphate = orotate + 5-phospho-alpha-D-ribose 1-diphosphate [RHEA:10380]
  Cofactors: Mg(2+)
  Function: Catalyzes the transfer of a ribosyl phosphate group from 5-phosphoribose 1-diphosphate to orotate, leading to the formation of orotidine monophosphate (OMP).
  Evidence for the pathway: by sequence model
